Compound: 7,9,12-Decaketide intermediate 5
KEGG compound C18334

Properties
- Formula: C21H25O10SR

Reactions
- 7,9,12-Decaketide intermediate 4 + NADPH + H+ <=> 7,9,12-Decaketide intermediate 5 + NADP+ (R09264, EC 1.1.1.-)
- 7,9,12-Decaketide intermediate 5 <=> 7,9,12-Decaketide intermediate 6 + 2 H2O (R09267, EC 4.2.1.-)

Pathways
- Biosynthesis of type II polyketide backbone (map01056)
- Metabolic pathways (map01100)
- Biosynthesis of secondary metabolites (map01110)

Comment
- Generic compound in reaction hierarchy

Cross-references
- PubChem: 124489008
- ChEBI: 81680
